# thymidylate synthase (FAD)
EC 2.1.1.148
Class: Transferases > Transferring one-carbon groups > Methyltransferases
Systematic name: 5,10-methylenetetrahydrofolate,FADH2:dUMP C-methyltransferase
Also called: Thy1; ThyX

## Reaction
5,10-methylenetetrahydrofolate + dUMP + NADPH + H+ = dTMP + tetrahydrofolate + NADP+

## Reactions in KEGG
5,10-Methylenetetrahydrofolate + dUMP + NADPH + H+ <=> Tetrahydrofolate + dTMP + NADP+ (R06613)

## Substrates
5,10-methylenetetrahydrofolate; dUMP; NADPH; H+

## Products
dTMP; tetrahydrofolate; NADP+

## Pathways
Pyrimidine metabolism (map00240)
One carbon pool by folate (map00670)
Metabolic pathways (map01100)

## Comment
Contains FAD. All thymidylate synthases catalyse a reductive methylation involving the transfer of the methylene group of 5,10-methylenetetrahydrofolate to the C5 position of dUMP and a two electron reduction of the methylene group to a methyl group. Unlike the classical thymidylate synthase, ThyA (EC 2.1.1.45), which uses folate as both a 1-carbon donor and a source of reducing equivalents, this enzyme uses a flavin cofactor as a source of reducing equivalents, which are derived from NADPH.

## Orthologs
thymidylate synthase (FAD) (thyX, thy1, K03465)

## History
EC 2.1.1.148 created 2003, modified 2010

## References
Myllykallio H et al. An alternative flavin-dependent mechanism for thymidylate synthesis. Science 297:105-7 (2002) PMID:12029065
Griffin J et al. Catalytic mechanism of Chlamydia trachomatis flavin-dependent thymidylate synthase. J Biol Chem 280:5456-67 (2005) PMID:15591067
Graziani S et al. Catalytic mechanism and structure of viral flavin-dependent thymidylate synthase  ThyX. J Biol Chem 281:24048-57 (2006) PMID:16707489
Koehn EM et al. An unusual mechanism of thymidylate biosynthesis in organisms containing the thyX gene. Nature 458:919-23 (2009) PMID:19370033
Koehn EM and Kohen A. Flavin-dependent thymidylate synthase: a novel pathway towards thymine. Arch Biochem Biophys 493:96-102 (2010) PMID:19643076
Mishanina TV et al. An unprecedented mechanism of nucleotide methylation in organisms containing thyX. Science 351:507-10 (2016) PMID:26823429
